Reaction: 100 UDP (MNXM1102128) + Monoglucosyl 1 2 diacylglycerol (MNXM164920) = 100 UDP-alpha-D-glucose (MNXM1364019) + 1 2 diacylglycerol (MNXM162881)
Not balanced or not checked.
Compounds:
- UDP (MNXM1102128; chebi:58223), C9H11N2O12P2, charge -3, SMILES O=C1C=CN([C@@H]2O[C@H](COP(=O)([O-])OP(=O)([O-])[O-])[C@@H](O)[C@H]2O)C(=O)N1
- Monoglucosyl 1 2 diacylglycerol (MNXM164920; biggM:m12dg_BS)
- UDP-alpha-D-glucose (MNXM1364019; chebi:58885), C15H22N2O17P2, charge -2, SMILES O=C1C=CN([C@@H]2O[C@H](COP(=O)([O-])OP(=O)([O-])O[C@H]3O[C@H](CO)[C@@H](O)[C@H](O)[C@H]3O)[C@@H](O)[C@H]2O)C(=O)N1
- 1 2 diacylglycerol (MNXM162881; biggM:12dgr_BS)

The same reaction in each source database:
- BiGG: H+ + UDP C9H11N2O12P2 + 0.01 Monoglucosyl 1 2 diacylglycerol C4036H7672O1000 = UDPglucose + 0.01 1 2 diacylglycerol C3436H6672O500

Names: UDP glucosyltransferase monoglucosyl

Source identifiers: BiGG UGT1_BS
MetaNetX MNXR143437
